L-tyrosylglycine(out) + H(+)(out) = L-tyrosylglycine(in) + H(+)(in)
Rhea reaction RHEA:71711

Left side:
- L-tyrosylglycine [Tyr-Gly zwitterion] (outside): CHEBI:191210; formula C11H14N2O4, charge 0; SMILES [NH3+][C@@H](Cc1ccc(O)cc1)C(=O)NCC(=O)[O-]
- H(+) [hydron] (outside): CHEBI:15378; formula H, charge 1; SMILES [H+]
Right side:
- L-tyrosylglycine [Tyr-Gly zwitterion] (inside): CHEBI:191210; formula C11H14N2O4, charge 0; SMILES [NH3+][C@@H](Cc1ccc(O)cc1)C(=O)NCC(=O)[O-]
- H(+) [hydron] (inside): CHEBI:15378; formula H, charge 1; SMILES [H+]
Reaction SMILES (left to right): [NH3+][C@@H](CC1=CC=C(O)C=C1)C(=O)NCC(=O)[O-].[H+]>>[NH3+][C@@H](CC1=CC=C(O)C=C1)C(=O)NCC(=O)[O-].[H+]
Status: approved, transport across a membrane, chemically balanced.
Specific form of: a dipeptide(out) + H(+)(out) = a dipeptide(in) + H(+)(in) (RHEA:64392)

Enzymes curated in Swiss-Prot (5 proteins, 5 organisms):
- Oryctolagus cuniculus (Rabbit): SLC15A1, Solute carrier family 15 member 1 (P36836; physiological direction left-to-right; experimental; PMID:8139693)
- Canis lupus familiaris (Dog) (Canis familiaris): SLC15A1, Solute carrier family 15 member 1 (Q8WMX5; physiological direction left-to-right; by similarity)
- Homo sapiens (Human): SLC15A1, Solute carrier family 15 member 1 (P46059; physiological direction left-to-right; by similarity)
- Mus musculus (Mouse): Slc15a1, Solute carrier family 15 member 1 (Q9JIP7; physiological direction left-to-right; by similarity)
- Rattus norvegicus (Rat): Slc15a1, Solute carrier family 15 member 1 (P51574; physiological direction left-to-right; by similarity)

Literature: PMID:8139693
